Relations of Homo sapiens MIR373 in Comparative Toxicogenomics Database, through Pathway Commons

MIR373 is affected by acrolein [PMID 24812010]; all-trans-retinoic acid [PMID 18941112]; cadmium dichloride [PMID 27510461]; ethanol [PMID 21878650]; sodium arsenite [PMID 24431212]; sporidesmin A [PMID 28193462]; valproic acid [PMID 29154799].